Caption: Mechanism of action of probiotics. Direct mechanism: probiotics can activate sentinel cells through the Toll-like activation of signaling pathways; DCs can drive NK cell activation by secreting cytokines such as IL-12 and IL-15, and probiotics can impact this pathway; probiotics can cause B cells to differentiate into IgA-producing plasma cells; and probiotics also interact with antigen-presenting cells to influence the reduction of proinflammatory cytokines, thereby triggering an adaptive response. Indirect mechanism: Through the manipulation of the gut epithelial barrier and mucus layer properties, probiotic release of antimicrobial compounds, and management of competition with pathogenic bacteria, specific probiotic metabolites may exert anti-inflammatory and antibacterial effects. This figure was drawn by Figdraw.
Paper: Emerging story of gut dysbiosis in spondyloarthropathy: From gastrointestinal inflammation to spondyloarthritis. Xing Lyu, et al. Front Cell Infect Microbiol. 2022;12:973563. PMC9441705, F2
Pathway figure: Emerging story of gut dysbiosis in spondyloarthropathy: From gastrointestinal inflammation to spondyloarthritis
